Heptachlor Epoxide
Rattus norvegicus, Comparative Toxicogenomics Database, MeSH D006534

Heptachlor Epoxide results in decreased expression of mRNA:
- Gja1 (PMID 8068183)

Heptachlor Epoxide results in decreased phosphorylation of protein:
- Gja1 (PMID 8068183)

Heptachlor Epoxide results in decreased expression of protein:
- Gjb2 (PMID 8068183)

Heptachlor Epoxide results in increased expression of:
- Tspo (PMID 14699885)
